SEED subsystem: D-galactonate catabolism

D-Galactonate is catabolized to give pyruvate and glyceraldehyde-3-phosphate by a pathway that involves the sequential reactions of galactonate dehydratase (GalD), 2-keto-3-deoxy-galactonate kinase (DgoK), and 6-phospho-2-keto-3-deoxy-galactonate aldolase (DgoA).
Only GalD was characterized experimentally.
Uptake of D-galactonate is believed to be mediated by DgoT in E.coli.

Open problems:
In E.coli, D-galactonate is taken up using specific permease. However in other species, it could be produced from D-galactose by galactose-1-dehydrogenase (EC 1.1.1.48) and in some organisms may require also 1,4-lactonase. In a-proteobacteria, DgoK and DgoA are present but homologous GalD is absent. In clusters with dgoK-dgoA there are numerouse genes that could supplement this gap:
1. putative dehydratase from the IlvD/Edd family;
2. Short chain dehydrogenase/reductase (similar to 3-oxoacyl-(acyl carrier protein) reductase)
3. galactose-1-dehydrogenase (EC 1.1.1.48)(pointing out for using D-galactose as a source)
4. Gluconolactonase (EC 3.1.1.17)
5. transcriptional regulator from the IclR family (predicted regulator of dgo genes)


References:
Science. 1995 Feb 24;267(5201):1159-61. PMID: 7855594
Szumilo T. J Bacteriol. 1981 Oct;148(1):368-70 (PMID: 7287628)

Literature:
A functionally diverse enzyme superfamily that abstracts the alpha protons of carboxylic acids. Babbitt PC Science (New York, N.Y.) 1995 Feb 24, PMID 7855594
Pathway for D-galactonate catabolism in nonpathogenic mycobacteria. SzumiƂo T Journal of bacteriology 1981 Oct, PMID 7287628